A biochemical reaction

Equation
Diglucosyldiacylglycerol + UDP-glucose <=> Triglucosyldiacylglycerol + UDP

Compounds
* UDP (C00015, C9H14N2O12P2)
* UDP-glucose (C00029, C15H24N2O17P2)
* Diglucosyldiacylglycerol (C06040, C17H26O15R2)
* Triglucosyldiacylglycerol (C20860, C23H36O20R2)

Substrate-product pairs
* UDP / UDP-glucose (RC00005)
* Diglucosyldiacylglycerol / Triglucosyldiacylglycerol (RC00059)

The reaction described above: UDP-alpha-D-glucose:diglucosyldiacylglycerol 6-glucosyltransferase
KEGG reaction R10807

Enzymes
* diglucosyl diacylglycerol synthase (1,6-linking) (EC 2.4.1.315)

Cross-references
* RHEA: 39030
